beta-Zeacarotene
KEGG compound C05434

## Properties
Formula: C40H58
Exact mass: 538.4539
Mol weight: 538.89

## Reactions
all-trans-Neurosporene <=> beta-Zeacarotene (R04801, EC 5.5.1.19)
beta-Zeacarotene + Oxygen + Reduced acceptor <=> gamma-Carotene + 2 H2O + Acceptor (R04803)
beta-Zeacarotene <=> 7,8-Dihydro-beta-carotene (R07856, EC 5.5.1.19)

## Pathways
Carotenoid biosynthesis (map00906)
Biosynthesis of secondary metabolites (map01110)

## Classification
Lipids > PR  Prenol lipids > PR01 Isoprenoids > PR0107 C40 isoprenoids (tetraterpenes)

## Cross-references
PubChem: 7798
ChEBI: 27533
LIPIDMAPS: LMPR01070259
KNApSAcK: C00022807
J-GLOBAL: J276.705H
